Signaling with Wnt (Drosophila) ( Drosophila Wingless/Wnt signaling pathway Diagram )

Organism: Drosophila melanogaster
Source: INOH (Pathway Commons 12) MI0018701

Child pathways:
- Stabilization and accumulation of cytoplasmic beta-catenin (Drosophila) ( Drosophila Wingless/Wnt signaling pathway Diagram ) (followed by: )

PMID: 15473860

Steps, following the curated links (steps without a link are placed after those that make their inputs):

Step 1: Translocation
Reaction: Armadillo [cytosol] → Armadillo [nucleus]
PMID: 15473860
Followed by: step 3

Step 2: Dissociation
Reaction: Groucho:Pangolin → Pangolin + Groucho
Location: nucleus
Where:
  Groucho:Pangolin = complex of Pangolin, Groucho
  Groucho: any of TLE4, TLE3, TLE2, TLE1
PMID: 15473860
Follows, from another pathway: Signaling without Wnt (Drosophila) ( Drosophila Wingless/Wnt signaling pathway Diagram )
Followed by: step 3

Step 3: Binding
Reaction: Armadillo + Pangolin → Armadillo:Pangolin
Location: nucleus
Where:
  Armadillo:Pangolin = complex of Armadillo, Pangolin
PMID: 15473860
Followed by: step 4

Step 4: Binding
Reaction: Armadillo:Pangolin + Wnt target gene {form 3} → Armadillo:Pangolin and DNA
Location: nucleus
Where:
  Wnt target gene {form 3} = complex of coding region of Wnt target gene (IMR_0003029), regulatory region of Wnt target gene (IMR_0001981)
  Armadillo:Pangolin and DNA = complex of Wnt target gene {form 3}, Armadillo:Pangolin
PMID: 15473860
Followed by: step 5

Step 5: Transcription
Template: coding region of Wnt target gene (IMR_0003029)
Product: transcript of Wnt target gene (IGS_0000037) (RNA)
Location: nucleus
PMID: 15473860

Step 6: Transcription
Template: coding region of Ubx gene (IMR_0003029)
Product: transcript of Ubx (IGS_0000037) (RNA)
Location: nucleus
PMID: 15473860

Step 7: Transcription
Template: coding region of Engrailed gene (IMR_0003029)
Product: transcript of engrailed (IGS_0000037) (RNA)
Location: nucleus
PMID: 15473860

Step 8: Binding
Reaction: Frizzled-2 (fz2) [integral component of plasma membrane] + Wg {palmitoylated} [extracellular] + Arrow [integral component of plasma membrane] → Wg:Frizzled-2:Arrow [plasma membrane]
Where:
  Wg:Frizzled-2:Arrow = complex of Frizzled-2 (fz2), Wg {palmitoylated}, Arrow
PMID: 8717036
Follows, from another pathway: Wnt secretory pathway (Drosophila) ( Drosophila Wingless/Wnt signaling pathway Diagram )

Genes (sub-pathways included) (9): Apc, Axn, arm, arr, dsh, fz2, pan, sgg, wg
Homo sapiens genes: IGS_0000037, IMR_0001981, IMR_0003029, TLE1, TLE2, TLE3, TLE4